One subsystem of Berzins2022 - Crypthecodinium cohnii medium scale model (BioModels MODEL2112300001), a genome-scale metabolic model of Crypthecodinium cohnii: 1 reaction.

- ATP + Glycerol ⇌ ADP + sn-Glycerol 3-phosphate in the cytoplasm. Glycerol kinase (EC 2.7.1.30), no gene assigned. Rhea 21647; KEGG R00847. Included by getKEGGModelForOrganism (using HMMs)

Subsystem: Glycerolipid metabolism